Organism: Mus musculus
Source: miRTarBase
Content: experimentally tested microRNA to target interactions; genes are those of the organism named

Weak evidence from HITS-CLIP聽, PMID 24038734 (4):
Acbd7 Ccdc117 Lhx4 Vsig2

microRNA: hsa-miR-4470
